Serotonin 1A Receptor Agonism leads to Release of G Proteins
Key event relationship 1571, AOP-Wiki
Upstream event: Serotonin 1A Receptor Agonism
Downstream event: Release of G Proteins

Part of:
- Serotonin 1A Receptor Agonism leading to Anti-depressant Activity via K Channel Opening (AOP 235)
- Serotonin 1A Receptor Agonism leading to Anti-depressant Activity via Ca Channel Inhibition (AOP 236)